# casein kinase II subunit beta
KEGG ortholog K03115
Symbol: CSNK2B

Pathways:
* Ribosome biogenesis in eukaryotes (map03008)
* Polycomb repressive complex (map03083)
* NF-kappa B signaling pathway (map04064)
* Mitophagy - animal (map04137)
* Mitophagy - yeast (map04139)
* Wnt signaling pathway (map04310)
* Adherens junction (map04520)
* Circadian rhythm - plant (map04712)
* Alzheimer disease (map05010)
* Prion disease (map05020)
* Pathways of neurodegeneration - multiple diseases (map05022)
* Measles (map05162)
* PD-L1 expression and PD-1 checkpoint pathway in cancer (map05235)

Diseases:
* Poirier-Bienvenu neurodevelopmental syndrome (H02635)

Functional classification:
* KEGG Orthology (KO) > Brite Hierarchies > Protein families: genetic information processing > Ribosome biogenesis
* KEGG Orthology (KO) > Brite Hierarchies > Protein families: genetic information processing > Chromosome and associated proteins
* Ribosome biogenesis > Eukaryotic type > 90S particles > Kinase
* Chromosome and associated proteins > Eukaryotic type > Histone modification proteins > Polycomb repressive complex (PRC) and associated proteins > Noncanonical PRC1 (PRC1.3/1.5)

Genes in model organisms:
* Homo sapiens (human): CSNK2B
* Mus musculus (house mouse): Csnk2b
* Drosophila melanogaster (fruit fly): Ssl, CkIIbeta, Ste12DOR, Dmel_CG33236, Dmel_CG33237, Dmel_CG33238, Dmel_CG33239, Dmel_CG33240, Dmel_CG33241, Dmel_CG33242, Dmel_CG33243, Dmel_CG33244, Dmel_CG33245, Dmel_CG33246, Dmel_CG33247, Y:complement(<562..>879) CG40635, Dmel_CG42398, CkIIbeta2
* Caenorhabditis elegans (nematode): kin-10
* Saccharomyces cerevisiae (budding yeast): CKB1, CKB2
* Arabidopsis thaliana (thale cress): CKB4, CKB3, CKB2, CKB1
* Rattus norvegicus (rat): Csnk2b
* Danio rerio (zebrafish): csnk2b
* Schizosaccharomyces pombe (fission yeast): ckb2, ckb1
* Oryza sativa japonica (Japanese rice): 4343287, 4349414

References:
* Jakobi R et al. Human phosvitin/casein kinase type II. Molecular cloning and sequencing of full-length cDNA encoding subunit beta. Eur J Biochem 183:227-33 (1989) PMID:2666134
* Cheusova T et al. Casein kinase 2-dependent serine phosphorylation of MuSK regulates acetylcholine receptor aggregation at the neuromuscular junction. Genes Dev 20:1800-16 (2006) doi:10.1101/gad.375206
* Berkey CD and Carlson M. A specific catalytic subunit isoform of protein kinase CK2 is required for phosphorylation of the repressor Nrg1 in Saccharomyces cerevisiae. Curr Genet 50:1-10 (2006) doi:10.1007/s00294-006-0070-5
* Kanki T et al. Casein kinase 2 is essential for mitophagy. EMBO Rep 14:788-94 (2013) doi:10.1038/embor.2013.114
